Reaction: H2O + Acceptor + 21-Deoxycortisol <-> O2 + Reduced acceptor + 11beta-Hydroxyprogesterone (SABIO-RK)